DUMP biosynthesis in Shewanella baltica (strain OS155 / ATCC BAA-1091)

Class: Pyrimidine metabolism

Sub-pathway: dUMP from dCTP (dUTP route)
Step 1 of 2: dCTP deaminase, gene dcd (Sbal_2462), UniProt A3D5E2, EC 3.5.4.13
  dCTP + H2O + H(+) = dUTP + NH4(+) [RHEA:22680]
  Evidence for the pathway: by sequence model
Step 2 of 2: Deoxyuridine 5'-triphosphate nucleotidohydrolase, gene dut (Sbal_0375), UniProt A3CZJ4, EC 3.6.1.23
  dUTP + H2O = dUMP + diphosphate + H(+) [RHEA:10248]
  Cofactors: Mg(2+)
  Function: This enzyme is involved in nucleotide metabolism: it produces dUMP, the immediate precursor of thymidine nucleotides and it decreases the intracellular concentration of dUTP so that uracil cannot be incorporated into DNA.
  Evidence for the pathway: by sequence model
